Virtual Cell model, repository virtualcell/vcdb: Formin-Profilin-Actin Polymerization

cloned from 'Formin-Profilin-Actin Polymerization' owned by user abiggiep
The role of the FH1 domain and profilin in formin-mediated actin-filament elongation and nucleation. 
Paul, A., Pollard, T.  
Current Biology, 2008 Jan 8;18(1):9-19.


Species
- PRF_PA_Pyr_FH1FH2_A: initial 0
- PA_2_Pyr1_FH1FH2_A: initial 0
- A_A: initial 2.52
- A3_A: initial 0
- End_A: initial 0
- FH1FH2_A: initial 0.0025
- A_Pyr_A: initial 0.63
- Pyr_F_Actin_A: initial 2e-13
- PA_Pyr_A: initial 0
- End_Pyr_PRF_A: initial 0
- FH1FH2_PA_Pyr_1_A_1_A: initial 0
- A2_Pyr2_A: initial 0
- A2_Pyr1_A: initial 0
- A3_Pyr3_A: initial 0
- PRF2_F_End_A: initial 0
- PA_1_Pyr_1_FH1FH2_A: initial 0
- PA_2_Pyr2_FH1FH2_A: initial 0
- PRF_1_FH1FH2_A: initial 0
- PRF_2_FH1FH2_A: initial 0
- End_PRF_A: initial 0
- A3_Pyr2_1_A: initial 0
- F_End_A: initial 0
- PRF_A: initial 0
- PA_A: initial 0
- PA_1_FH1FH2_A: initial 0
- A2_A: initial 0
- FH1FH2_PA_1_A_1_A: initial 0
- PRF_PA_FH1FH2_A: initial 0
- PRF_FH1FH2_PA_Pyr_1_A_1_A: initial 0
- PRF2_FH1FH2_PA_Pyr_1_A_1_A: initial 0
- PRF_FH1FH2_PA_1_A_A: initial 0
- PRF2_FH1FH2_PA_A_1_A: initial 0
- PA_2_FH1FH2_A: initial 0
- A3_Pyr2_2_A: initial 0
- A3_Pyr1_1_A: initial 0
- A3_Pyr_1_2_A: initial 0
- FActin_A: initial 1e-12
- FH1FH2_PA2_Pyr2_A: initial 0
- FH1FH2_PA2_Pyr1_I_A: initial 0
- FH1FH2_PA2_Pyr1_II_A: initial 0
- FH1FH2_PA2_A: initial 0
- PRF_F_End_A: initial 0

Reactions
1. reaction40: A2_Pyr1_A + A_Pyr_A <=> A3_Pyr2_2_A + Pyr_F_Actin_A
   rate = (((Kf * A2_Pyr1_A) * A_Pyr_A) - ((Kr * A3_Pyr2_2_A) * Pyr_F_Actin_A))
   with Kf = 2.18 s-1.uM-1, Kr = (1300.0 / Pyr_F_Actin_A) s-1.uM-1
   in A
2. reaction26: A_Pyr_A <=> Pyr_F_Actin_A
   modifiers: F_End_A, FActin_A
   rate = ((Kf * A_Pyr_A) - (Kr * Pyr_F_Actin_A))
   with Kf = ((4.64 * F_End_A) + (1.3 * F_End_A)) s-1, Kr = (((0.56 * F_End_A / Pyr_F_Actin_A) + (0.8 * F_End_A / Pyr_F_Actin_A)) * Pyr_F_Actin_A / (FActin_A + Pyr_F_Actin_A)) s-1
   in A
3. reaction34: PA_2_FH1FH2_A + 2 A_Pyr_A <=> F_End_A + 2 Pyr_F_Actin_A
   rate = (((Kf * PA_2_FH1FH2_A) * pow(A_Pyr_A,2.0)) - ((Kr * F_End_A) * pow(Pyr_F_Actin_A,2.0)))
   with Kf = 0.0004 s-1.uM-2, Kr = 0 s-1.uM-2
   in A
4. reaction84: FH1FH2_PA2_Pyr2_A <=> FH1FH2_PA_Pyr_1_A_1_A + PRF_A
   modifiers: Pyr_F_Actin_A, FActin_A
   rate = ((Kf * FH1FH2_PA2_Pyr2_A) - ((Kr * FH1FH2_PA_Pyr_1_A_1_A) * PRF_A))
   with Kf = 2500 s-1, Kr = (10.0 * Pyr_F_Actin_A / (Pyr_F_Actin_A + FActin_A)) s-1.uM-1
   in A
5. reaction85: PA_2_Pyr1_FH1FH2_A <=> FH1FH2_PA2_Pyr1_I_A + FActin_A + Pyr_F_Actin_A
   rate = ((Kf * PA_2_Pyr1_FH1FH2_A) - (((Kr * FH1FH2_PA2_Pyr1_I_A) * FActin_A) * Pyr_F_Actin_A))
   with Kf = 0 s-1, Kr = 0 s-1.uM-2
   in A
6. reaction86: FH1FH2_PA2_Pyr1_I_A <=> FH1FH2_PA_Pyr_1_A_1_A + PRF_A
   modifiers: FActin_A, Pyr_F_Actin_A
   rate = ((Kf * FH1FH2_PA2_Pyr1_I_A) - ((Kr * FH1FH2_PA_Pyr_1_A_1_A) * PRF_A))
   with Kf = 2500 s-1, Kr = (10.0 * FActin_A / (Pyr_F_Actin_A + FActin_A)) s-1.uM-1
   in A
7. reaction87: PA_2_Pyr1_FH1FH2_A <=> FH1FH2_PA2_Pyr1_II_A + FActin_A + Pyr_F_Actin_A
   rate = ((Kf * PA_2_Pyr1_FH1FH2_A) - (((Kr * FH1FH2_PA2_Pyr1_II_A) * FActin_A) * Pyr_F_Actin_A))
   with Kf = 0 s-1, Kr = 0 s-1.uM-2
   in A
8. reaction52: A3_Pyr2_1_A + A_Pyr_A <=> End_A + Pyr_F_Actin_A
   rate = (((Kf * A3_Pyr2_1_A) * A_Pyr_A) - ((Kr * End_A) * Pyr_F_Actin_A))
   with Kf = 9.6 s-1.uM-1, Kr = 0 s-1.uM-1
   in A
9. reaction28: FH1FH2_PA_Pyr_1_A_1_A <=> PRF_A + F_End_A
   modifiers: Pyr_F_Actin_A, FActin_A
   rate = ((Kf * FH1FH2_PA_Pyr_1_A_1_A) - ((Kr * PRF_A) * F_End_A))
   with Kf = 2500 s-1, Kr = (10.0 * Pyr_F_Actin_A / (Pyr_F_Actin_A + FActin_A)) s-1.uM-1
   in A
10. reaction49: A3_Pyr2_2_A + A_A <=> End_A + FActin_A
   rate = (((Kf * A3_Pyr2_2_A) * A_A) - ((Kr * End_A) * FActin_A))
   with Kf = 9.6 s-1.uM-1, Kr = 0 s-1.uM-1
   in A
11. reaction39: PRF_2_FH1FH2_A + 2 A_Pyr_A <=> 2 Pyr_F_Actin_A + F_End_A
   rate = (((Kf * PRF_2_FH1FH2_A) * pow(A_Pyr_A,2.0)) - ((Kr * pow(Pyr_F_Actin_A,2.0)) * F_End_A))
   with Kf = 0.0004 s-1.uM-2, Kr = 0 s-1.uM-2
   in A
12. reaction22: PA_2_FH1FH2_A + 2 A_A <=> F_End_A + 2 FActin_A
   rate = (((Kf * PA_2_FH1FH2_A) * pow(A_A,2.0)) - ((Kr * F_End_A) * pow(FActin_A,2.0)))
   with Kf = 0.0004 s-1.uM-2, Kr = 0 s-1.uM-2
   in A
13. reaction76: 2 A_Pyr_A + PA_2_Pyr1_FH1FH2_A <=> 2 Pyr_F_Actin_A + F_End_A
   rate = (((Kf * pow(A_Pyr_A,2.0)) * PA_2_Pyr1_FH1FH2_A) - ((Kr * pow(Pyr_F_Actin_A,2.0)) * F_End_A))
   with Kf = 0.0004 s-1.uM-2, Kr = 0 s-1.uM-2
   in A
14. reaction62: PA_1_Pyr_1_FH1FH2_A + PA_Pyr_A <=> PA_2_Pyr2_FH1FH2_A
   rate = (((Kf * PA_1_Pyr_1_FH1FH2_A) * PA_Pyr_A) - (Kr * PA_2_Pyr2_FH1FH2_A))
   with Kf = 200 s-1.uM-1, Kr = 5500 s-1
   in A
15. reaction63: PRF_1_FH1FH2_A + A_Pyr_A <=> PA_1_Pyr_1_FH1FH2_A
   rate = (((Kf * PRF_1_FH1FH2_A) * A_Pyr_A) - (Kr * PA_1_Pyr_1_FH1FH2_A))
   with Kf = 30 s-1.uM-1, Kr = 900 s-1
   in A
16. reaction51: A3_Pyr2_1_A + A_A <=> End_A + FActin_A
   rate = (((Kf * A3_Pyr2_1_A) * A_A) - ((Kr * End_A) * FActin_A))
   with Kf = 9.6 s-1.uM-1, Kr = 0 s-1.uM-1
   in A
17. reaction2: 2 A_Pyr_A <=> A2_Pyr2_A + 2 Pyr_F_Actin_A
   rate = ((Kf * pow(A_Pyr_A,2.0)) - ((Kr * A2_Pyr2_A) * pow(Pyr_F_Actin_A,2.0)))
   with Kf = 35.7 s-1.uM-1, Kr = (1.63E8 / (Pyr_F_Actin_A ^ 2.0)) s-1.uM-2
   in A
18. reaction69: PA_1_FH1FH2_A + PA_Pyr_A <=> PA_2_Pyr1_FH1FH2_A
   rate = (((Kf * PA_1_FH1FH2_A) * PA_Pyr_A) - (Kr * PA_2_Pyr1_FH1FH2_A))
   with Kf = 200 s-1.uM-1, Kr = 5500 s-1
   in A
19. reaction82: A_Pyr_A + A_A + PA_1_Pyr_1_FH1FH2_A <=> F_End_A + FActin_A + Pyr_F_Actin_A
   rate = ((((Kf * A_Pyr_A) * A_A) * PA_1_Pyr_1_FH1FH2_A) - (((Kr * F_End_A) * FActin_A) * Pyr_F_Actin_A))
   with Kf = 0.0008 s-1.uM-2, Kr = 0 s-1.uM-2
   in A
20. reaction60: PRF_2_FH1FH2_A + A_Pyr_A + A_A <=> F_End_A + Pyr_F_Actin_A + FActin_A
   rate = ((((Kf * PRF_2_FH1FH2_A) * A_Pyr_A) * A_A) - (((Kr * F_End_A) * Pyr_F_Actin_A) * FActin_A))
   with Kf = 0.0008 s-1.uM-2, Kr = 0 s-1.uM-2
   in A
21. reaction44: A3_A + A_Pyr_A <=> End_A + Pyr_F_Actin_A
   rate = (((Kf * A3_A) * A_Pyr_A) - ((Kr * End_A) * Pyr_F_Actin_A))
   with Kf = 9.6 s-1.uM-1, Kr = 0 s-1.uM-1
   in A
22. reaction50: A_Pyr_A + A3_Pyr2_2_A <=> Pyr_F_Actin_A + End_A
   rate = (((Kf * A_Pyr_A) * A3_Pyr2_2_A) - ((Kr * Pyr_F_Actin_A) * End_A))
   with Kf = 9.6 s-1.uM-1, Kr = 0 s-1.uM-1
   in A
23. reaction33: End_A + PA_Pyr_A <=> Pyr_F_Actin_A + End_Pyr_PRF_A
   rate = (((Kf * End_A) * PA_Pyr_A) - ((Kr * Pyr_F_Actin_A) * End_Pyr_PRF_A))
   with Kf = 10 s-1.uM-1, Kr = (10.0 / Pyr_F_Actin_A) s-1.uM-1
   in A
24. reaction77: 2 A_Pyr_A + PA_2_Pyr2_FH1FH2_A <=> F_End_A + 2 Pyr_F_Actin_A
   rate = (((Kf * pow(A_Pyr_A,2.0)) * PA_2_Pyr2_FH1FH2_A) - ((Kr * F_End_A) * pow(Pyr_F_Actin_A,2.0)))
   with Kf = 0.0004 s-1.uM-2, Kr = 0 s-1.uM-2
   in A
25. reaction78: 2 A_Pyr_A + PA_1_Pyr_1_FH1FH2_A <=> F_End_A + 2 Pyr_F_Actin_A
   rate = (((Kf * pow(A_Pyr_A,2.0)) * PA_1_Pyr_1_FH1FH2_A) - ((Kr * F_End_A) * pow(Pyr_F_Actin_A,2.0)))
   with Kf = 0.0004 s-1.uM-2, Kr = 0 s-1.uM-2
   in A
26. reaction7: A_A + PRF_A <=> PA_A
   rate = (((Kf * A_A) * PRF_A) - (Kr * PA_A))
   with Kf = 30 s-1.uM-1, Kr = 90 s-1
   in A
27. reaction12: PRF_A + PRF_1_FH1FH2_A <=> PRF_2_FH1FH2_A
   rate = (((Kf * PRF_A) * PRF_1_FH1FH2_A) - (Kr * PRF_2_FH1FH2_A))
   with Kf = 200 s-1.uM-1, Kr = 5500 s-1
   in A
28. reaction18: PA_1_FH1FH2_A + PA_A <=> PA_2_FH1FH2_A
   rate = (((Kf * PA_1_FH1FH2_A) * PA_A) - (Kr * PA_2_FH1FH2_A))
   with Kf = 200 s-1.uM-1, Kr = 5500 s-1
   in A
29. reaction38: PRF_1_FH1FH2_A + 2 A_Pyr_A <=> F_End_A + 2 Pyr_F_Actin_A
   rate = (((Kf * PRF_1_FH1FH2_A) * pow(A_Pyr_A,2.0)) - ((Kr * F_End_A) * pow(Pyr_F_Actin_A,2.0)))
   with Kf = 0.0004 s-1.uM-2, Kr = 0 s-1.uM-2
   in A
30. reaction72: 2 A_A + PA_2_Pyr1_FH1FH2_A <=> F_End_A + 2 FActin_A
   rate = (((Kf * pow(A_A,2.0)) * PA_2_Pyr1_FH1FH2_A) - ((Kr * F_End_A) * pow(FActin_A,2.0)))
   with Kf = 0.0004 s-1.uM-2, Kr = 0 s-1.uM-2
   in A
31. reaction73: 2 A_A + PA_2_Pyr2_FH1FH2_A <=> F_End_A + 2 FActin_A
   rate = (((Kf * pow(A_A,2.0)) * PA_2_Pyr2_FH1FH2_A) - ((Kr * F_End_A) * pow(FActin_A,2.0)))
   with Kf = 0.0004 s-1.uM-2, Kr = 0 s-1.uM-2
   in A
32. reaction6: A_A <=> FActin_A
   modifiers: F_End_A, Pyr_F_Actin_A
   rate = ((Kf * A_A) - (Kr * FActin_A))
   with Kf = ((4.64 * F_End_A) + (1.3 * F_End_A)) s-1, Kr = (((0.56 * F_End_A / FActin_A) + (0.8 * F_End_A / FActin_A)) * FActin_A / (FActin_A + Pyr_F_Actin_A)) s-1
   in A
33. reaction17: PA_A + FH1FH2_A <=> PA_1_FH1FH2_A
   rate = (((Kf * PA_A) * FH1FH2_A) - (Kr * PA_1_FH1FH2_A))
   with Kf = 400 s-1.uM-1, Kr = 5500 s-1
   in A
34. reaction8: End_A + PRF_A <=> End_PRF_A
   modifiers: FActin_A, Pyr_F_Actin_A
   rate = (((Kf * End_A) * PRF_A) - (Kr * End_PRF_A))
   with Kf = (10.0 * FActin_A / (FActin_A + Pyr_F_Actin_A)) s-1.uM-1, Kr = 2500 s-1
   in A
35. reaction58: PRF_PA_FH1FH2_A + A_Pyr_A + A_A <=> F_End_A + Pyr_F_Actin_A + FActin_A
   rate = ((((Kf * PRF_PA_FH1FH2_A) * A_Pyr_A) * A_A) - (((Kr * F_End_A) * Pyr_F_Actin_A) * FActin_A))
   with Kf = 0.0008 s-1.uM-2, Kr = 0 s-1.uM-2
   in A
36. reaction59: PRF_1_FH1FH2_A + A_Pyr_A + A_A <=> Pyr_F_Actin_A + FActin_A + F_End_A
   rate = ((((Kf * PRF_1_FH1FH2_A) * A_Pyr_A) * A_A) - (((Kr * Pyr_F_Actin_A) * FActin_A) * F_End_A))
   with Kf = 0.0008 s-1.uM-2, Kr = 0 s-1.uM-2
   in A
37. reaction43: A2_Pyr1_A + A_A <=> A3_Pyr_1_2_A + FActin_A
   rate = (((Kf * A2_Pyr1_A) * A_A) - ((Kr * A3_Pyr_1_2_A) * FActin_A))
   with Kf = 2.18 s-1.uM-1, Kr = (1300.0 / FActin_A) s-1.uM-1
   in A
38. reaction23: PA_1_FH1FH2_A + 2 A_A <=> F_End_A + 2 FActin_A
   rate = (((Kf * PA_1_FH1FH2_A) * pow(A_A,2.0)) - ((Kr * F_End_A) * pow(FActin_A,2.0)))
   with Kf = 0.0004 s-1.uM-2, Kr = 0 s-1.uM-2
   in A
39. reaction20: PRF_1_FH1FH2_A + 2 A_A <=> F_End_A + 2 FActin_A
   rate = (((Kf * PRF_1_FH1FH2_A) * pow(A_A,2.0)) - ((Kr * F_End_A) * pow(FActin_A,2.0)))
   with Kf = 0.0004 s-1.uM-2, Kr = 0 s-1.uM-2
   in A
40. reaction4: A3_A + A_A <=> End_A + FActin_A
   rate = (((Kf * A3_A) * A_A) - ((Kr * End_A) * FActin_A))
   with Kf = 9.6 s-1.uM-1, Kr = 0 s-1.uM-1
   in A
41. reaction1: A_A + A2_A <=> FActin_A + A3_A
   rate = (((Kf * A_A) * A2_A) - ((Kr * FActin_A) * A3_A))
   with Kf = 2.18 s-1.uM-1, Kr = (1300.0 / FActin_A) s-1.uM-1
   in A
42. reaction47: A3_Pyr_1_2_A + A_A <=> End_A + FActin_A
   rate = (((Kf * A3_Pyr_1_2_A) * A_A) - ((Kr * End_A) * FActin_A))
   with Kf = 9.6 s-1.uM-1, Kr = 0 s-1.uM-1
   in A
43. FPA Elong1: F_End_A + PA_Pyr_A <=> Pyr_F_Actin_A + FH1FH2_PA_Pyr_1_A_1_A
   rate = (((Kf * F_End_A) * PA_Pyr_A) - ((Kr * Pyr_F_Actin_A) * FH1FH2_PA_Pyr_1_A_1_A))
   with Kf = 30 s-1.uM-1, Kr = (30.0 / Pyr_F_Actin_A) s-1.uM-1
   in A
44. reaction68: PA_1_Pyr_1_FH1FH2_A + PA_A <=> PA_2_Pyr1_FH1FH2_A
   rate = (((Kf * PA_1_Pyr_1_FH1FH2_A) * PA_A) - (Kr * PA_2_Pyr1_FH1FH2_A))
   with Kf = 200 s-1.uM-1, Kr = 5500 s-1
   in A
45. reaction66: PRF_PA_Pyr_FH1FH2_A + A_Pyr_A <=> PA_2_Pyr2_FH1FH2_A
   rate = (((Kf * PRF_PA_Pyr_FH1FH2_A) * A_Pyr_A) - (Kr * PA_2_Pyr2_FH1FH2_A))
   with Kf = 30 s-1.uM-1, Kr = 900 s-1
   in A
46. reaction67: A_Pyr_A + PRF_2_FH1FH2_A <=> PRF_PA_Pyr_FH1FH2_A
   rate = (((Kf * A_Pyr_A) * PRF_2_FH1FH2_A) - (Kr * PRF_PA_Pyr_FH1FH2_A))
   with Kf = 60 s-1.uM-1, Kr = 900 s-1
   in A
47. reaction45: A3_Pyr1_1_A + A_A <=> End_A + FActin_A
   rate = (((Kf * A3_Pyr1_1_A) * A_A) - ((Kr * End_A) * FActin_A))
   with Kf = 9.6 s-1.uM-1, Kr = 0 s-1.uM-1
   in A
48. reaction46: A_Pyr_A + A3_Pyr1_1_A <=> End_A + Pyr_F_Actin_A
   rate = (((Kf * A_Pyr_A) * A3_Pyr1_1_A) - ((Kr * End_A) * Pyr_F_Actin_A))
   with Kf = 9.6 s-1.uM-1, Kr = 0 s-1.uM-1
   in A
49. reaction11: PRF_2_FH1FH2_A + A_A <=> PRF_PA_FH1FH2_A
   rate = (((Kf * PRF_2_FH1FH2_A) * A_A) - (Kr * PRF_PA_FH1FH2_A))
   with Kf = 60 s-1.uM-1, Kr = 90 s-1
   in A
50. reaction32: FH1FH2_PA_1_A_1_A <=> PRF_A + F_End_A
   modifiers: FActin_A, Pyr_F_Actin_A
   rate = ((Kf * FH1FH2_PA_1_A_1_A) - ((Kr * PRF_A) * F_End_A))
   with Kf = 2500 s-1, Kr = (10.0 * FActin_A / (FActin_A + Pyr_F_Actin_A)) s-1.uM-1
   in A
51. reaction70: PRF_PA_Pyr_FH1FH2_A + A_A <=> PA_2_Pyr1_FH1FH2_A
   rate = (((Kf * PRF_PA_Pyr_FH1FH2_A) * A_A) - (Kr * PA_2_Pyr1_FH1FH2_A))
   with Kf = 30 s-1.uM-1, Kr = 90 s-1
   in A
52. reaction81: A_Pyr_A + A_A + PA_2_Pyr2_FH1FH2_A <=> F_End_A + FActin_A + Pyr_F_Actin_A
   rate = ((((Kf * A_Pyr_A) * A_A) * PA_2_Pyr2_FH1FH2_A) - (((Kr * F_End_A) * FActin_A) * Pyr_F_Actin_A))
   with Kf = 0.0008 s-1.uM-2, Kr = 0 s-1.uM-2
   in A
53. reaction29: A_A + PRF_1_FH1FH2_A <=> PA_1_FH1FH2_A
   rate = (((Kf * A_A) * PRF_1_FH1FH2_A) - (Kr * PA_1_FH1FH2_A))
   with Kf = 30 s-1.uM-1, Kr = 90 s-1
   in A
54. reaction53: A3_Pyr3_A + A_A <=> End_A + FActin_A
   rate = (((Kf * A3_Pyr3_A) * A_A) - ((Kr * End_A) * FActin_A))
   with Kf = 9.6 s-1.uM-1, Kr = 0 s-1.uM-1
   in A
55. reaction54: A3_Pyr3_A + A_Pyr_A <=> End_A + Pyr_F_Actin_A
   rate = (((Kf * A3_Pyr3_A) * A_Pyr_A) - ((Kr * End_A) * Pyr_F_Actin_A))
   with Kf = 9.6 s-1.uM-1, Kr = 0 s-1.uM-1
   in A
56. reaction42: A2_A + A_Pyr_A <=> A3_Pyr1_1_A + Pyr_F_Actin_A
   rate = (((Kf * A2_A) * A_Pyr_A) - ((Kr * A3_Pyr1_1_A) * Pyr_F_Actin_A))
   with Kf = 2.18 s-1.uM-1, Kr = (1300.0 / Pyr_F_Actin_A) s-1.uM-1
   in A
57. reaction88: FH1FH2_PA2_Pyr1_II_A <=> FH1FH2_PA_1_A_1_A + PRF_A
   modifiers: Pyr_F_Actin_A, FActin_A
   rate = ((Kf * FH1FH2_PA2_Pyr1_II_A) - ((Kr * FH1FH2_PA_1_A_1_A) * PRF_A))
   with Kf = 2500 s-1, Kr = (10.0 * Pyr_F_Actin_A / (FActin_A + Pyr_F_Actin_A)) s-1.uM-1
   in A
58. reaction55: PA_2_FH1FH2_A + A_Pyr_A + A_A <=> F_End_A + Pyr_F_Actin_A + FActin_A
   rate = ((((Kf * PA_2_FH1FH2_A) * A_Pyr_A) * A_A) - (((Kr * F_End_A) * Pyr_F_Actin_A) * FActin_A))
   with Kf = 0.0008 s-1.uM-2, Kr = 0 s-1.uM-2
   in A
59. reaction9: PA_A + End_A <=> FActin_A + End_PRF_A
   rate = (((Kf * PA_A) * End_A) - ((Kr * FActin_A) * End_PRF_A))
   with Kf = 10 s-1.uM-1, Kr = (100.0 / FActin_A) s-1.uM-1
   in A
60. reaction56: PA_1_FH1FH2_A + A_Pyr_A + A_A <=> F_End_A + Pyr_F_Actin_A + FActin_A
   rate = ((((Kf * PA_1_FH1FH2_A) * A_Pyr_A) * A_A) - (((Kr * F_End_A) * Pyr_F_Actin_A) * FActin_A))
   with Kf = 0.0008 s-1.uM-2, Kr = 0 s-1.uM-2
   in A
61. reaction57: FH1FH2_A + A_Pyr_A + A_A <=> F_End_A + Pyr_F_Actin_A + FActin_A
   rate = ((((Kf * FH1FH2_A) * A_Pyr_A) * A_A) - (((Kr * F_End_A) * Pyr_F_Actin_A) * FActin_A))
   with Kf = 0.0008 s-1.uM-2, Kr = 0 s-1.uM-2
   in A
62. reaction16: PRF_PA_FH1FH2_A <=> PA_1_FH1FH2_A + PRF_A
   rate = ((Kf * PRF_PA_FH1FH2_A) - ((Kr * PA_1_FH1FH2_A) * PRF_A))
   with Kf = 5500 s-1, Kr = 200 s-1.uM-1
   in A
63. reaction71: A_Pyr_A + PRF_PA_FH1FH2_A <=> PA_2_Pyr1_FH1FH2_A
   rate = (((Kf * A_Pyr_A) * PRF_PA_FH1FH2_A) - (Kr * PA_2_Pyr1_FH1FH2_A))
   with Kf = 30 s-1.uM-1, Kr = 900 s-1
   in A
64. reaction79: 2 A_Pyr_A + PRF_PA_Pyr_FH1FH2_A <=> F_End_A + 2 Pyr_F_Actin_A
   rate = (((Kf * pow(A_Pyr_A,2.0)) * PRF_PA_Pyr_FH1FH2_A) - ((Kr * F_End_A) * pow(Pyr_F_Actin_A,2.0)))
   with Kf = 0.0004 s-1.uM-2, Kr = 0 s-1.uM-2
   in A
65. reaction90: FH1FH2_PA2_A <=> FH1FH2_PA_1_A_1_A + FH1FH2_A
   modifiers: FActin_A, Pyr_F_Actin_A
   rate = ((Kf * FH1FH2_PA2_A) - ((Kr * FH1FH2_PA_1_A_1_A) * FH1FH2_A))
   with Kf = 2500 s-1, Kr = (10.0 * FActin_A / (FActin_A + Pyr_F_Actin_A)) s-1.uM-1
   in A
66. reaction80: A_Pyr_A + A_A + PA_2_Pyr1_FH1FH2_A <=> F_End_A + FActin_A + Pyr_F_Actin_A
   rate = ((((Kf * A_Pyr_A) * A_A) * PA_2_Pyr1_FH1FH2_A) - (((Kr * F_End_A) * FActin_A) * Pyr_F_Actin_A))
   with Kf = 0.0008 s-1.uM-2, Kr = 0 s-1.uM-2
   in A
67. reaction24: A2_Pyr2_A + A_A <=> A3_Pyr2_1_A + FActin_A
   rate = (((Kf * A2_Pyr2_A) * A_A) - ((Kr * A3_Pyr2_1_A) * FActin_A))
   with Kf = 2.18 s-1.uM-1, Kr = (1300.0 / FActin_A) s-1.uM-1
   in A
68. reaction31: PA_2_Pyr2_FH1FH2_A <=> FH1FH2_PA2_Pyr2_A + 2 Pyr_F_Actin_A
   rate = ((Kf * PA_2_Pyr2_FH1FH2_A) - ((Kr * FH1FH2_PA2_Pyr2_A) * pow(Pyr_F_Actin_A,2.0)))
   with Kf = 0 s-1, Kr = 0 s-1.uM-2
   in A
69. reaction30: PRF_PA_FH1FH2_A + A_A <=> PA_2_FH1FH2_A
   rate = (((Kf * PRF_PA_FH1FH2_A) * A_A) - (Kr * PA_2_FH1FH2_A))
   with Kf = 30 s-1.uM-1, Kr = 90 s-1
   in A
70. reaction83: A_Pyr_A + A_A + PRF_PA_Pyr_FH1FH2_A <=> F_End_A + FActin_A + Pyr_F_Actin_A
   rate = ((((Kf * A_Pyr_A) * A_A) * PRF_PA_Pyr_FH1FH2_A) - (((Kr * F_End_A) * FActin_A) * Pyr_F_Actin_A))
   with Kf = 0.0008 s-1.uM-2, Kr = 0 s-1.uM-2
   in A
71. reaction21: PRF_PA_FH1FH2_A + 2 A_A <=> F_End_A + 2 FActin_A
   rate = (((Kf * PRF_PA_FH1FH2_A) * pow(A_A,2.0)) - ((Kr * F_End_A) * pow(FActin_A,2.0)))
   with Kf = 0.0004 s-1.uM-2, Kr = 0 s-1.uM-2
   in A
72. reaction5: 2 A_A + FH1FH2_A <=> F_End_A + 2 FActin_A
   rate = (((Kf * pow(A_A,2.0)) * FH1FH2_A) - ((Kr * F_End_A) * pow(FActin_A,2.0)))
   with Kf = 0.0004 s-1.uM-2, Kr = 0 s-1.uM-2
   in A
73. reaction3: A_A <=> FActin_A
   modifiers: End_A, Pyr_F_Actin_A
   rate = ((Kf * A_A) - (Kr * FActin_A))
   with Kf = ((11.6 * End_A) + (1.3 * End_A)) s-1, Kr = (((1.4 * End_A / FActin_A) + (0.8 * End_A / FActin_A)) * FActin_A / (FActin_A + Pyr_F_Actin_A)) s-1
   in A
74. reaction25: A_Pyr_A <=> Pyr_F_Actin_A
   modifiers: End_A, FActin_A
   rate = ((Kf * A_Pyr_A) - (Kr * Pyr_F_Actin_A))
   with Kf = ((11.6 * End_A) + (1.3 * End_A)) s-1, Kr = (((1.4 * End_A / Pyr_F_Actin_A) + (0.8 * End_A / Pyr_F_Actin_A)) * Pyr_F_Actin_A / (Pyr_F_Actin_A + FActin_A)) s-1
   in A
75. reaction91: F_End_A + PRF_A <=> PRF_F_End_A
   rate = (((Kf * F_End_A) * PRF_A) - (Kr * PRF_F_End_A))
   with Kf = 400 s-1.uM-1, Kr = 5500 s-1
   in A
76. reaction92: PRF_F_End_A + PRF_A <=> PRF2_F_End_A
   rate = (((Kf * PRF_F_End_A) * PRF_A) - (Kr * PRF2_F_End_A))
   with Kf = 200 s-1.uM-1, Kr = 5500 s-1
   in A
77. reaction93: A_A <=> FActin_A
   modifiers: PRF_F_End_A, Pyr_F_Actin_A
   rate = ((Kf * A_A) - (Kr * FActin_A))
   with Kf = ((4.64 * PRF_F_End_A) + (1.3 * PRF_F_End_A)) s-1, Kr = (((0.56 * PRF_F_End_A / FActin_A) + (0.8 * PRF_F_End_A / FActin_A)) * FActin_A / (FActin_A + Pyr_F_Actin_A)) s-1
   in A
78. reaction64: PRF_1_FH1FH2_A + PA_Pyr_A <=> PRF_PA_Pyr_FH1FH2_A
   rate = (((Kf * PRF_1_FH1FH2_A) * PA_Pyr_A) - (Kr * PRF_PA_Pyr_FH1FH2_A))
   with Kf = 200 s-1.uM-1, Kr = 5500 s-1
   in A
79. reaction65: PA_1_Pyr_1_FH1FH2_A + PRF_A <=> PRF_PA_Pyr_FH1FH2_A
   rate = (((Kf * PA_1_Pyr_1_FH1FH2_A) * PRF_A) - (Kr * PRF_PA_Pyr_FH1FH2_A))
   with Kf = 200 s-1.uM-1, Kr = 5500 s-1
   in A
80. reaction74: 2 A_A + PA_1_Pyr_1_FH1FH2_A <=> F_End_A + 2 FActin_A
   rate = (((Kf * pow(A_A,2.0)) * PA_1_Pyr_1_FH1FH2_A) - ((Kr * F_End_A) * pow(FActin_A,2.0)))
   with Kf = 0.0004 s-1.uM-2, Kr = 0 s-1.uM-2
   in A
81. reaction75: 2 A_A + PRF_PA_Pyr_FH1FH2_A <=> F_End_A + 2 FActin_A
   rate = (((Kf * pow(A_A,2.0)) * PRF_PA_Pyr_FH1FH2_A) - ((Kr * F_End_A) * pow(FActin_A,2.0)))
   with Kf = 0.0004 s-1.uM-2, Kr = 0 s-1.uM-2
   in A
82. reaction19: A2_Pyr2_A + A_Pyr_A <=> A3_Pyr3_A + Pyr_F_Actin_A
   rate = (((Kf * A2_Pyr2_A) * A_Pyr_A) - ((Kr * A3_Pyr3_A) * Pyr_F_Actin_A))
   with Kf = 2.18 s-1.uM-1, Kr = (1300.0 / Pyr_F_Actin_A) s-1.uM-1
   in A
83. reaction89: PA_2_FH1FH2_A <=> FH1FH2_PA2_A + 2 FActin_A
   rate = ((Kf * PA_2_FH1FH2_A) - ((Kr * FH1FH2_PA2_A) * pow(FActin_A,2.0)))
   with Kf = 0 s-1, Kr = 0 s-1.uM-2
   in A
84. reaction35: PA_1_FH1FH2_A + 2 A_Pyr_A <=> F_End_A + 2 Pyr_F_Actin_A
   rate = (((Kf * PA_1_FH1FH2_A) * pow(A_Pyr_A,2.0)) - ((Kr * F_End_A) * pow(Pyr_F_Actin_A,2.0)))
   with Kf = 0.0004 s-1.uM-2, Kr = 0 s-1.uM-2
   in A
85. reaction36: FH1FH2_A + 2 A_Pyr_A <=> F_End_A + 2 Pyr_F_Actin_A
   rate = (((Kf * FH1FH2_A) * pow(A_Pyr_A,2.0)) - ((Kr * F_End_A) * pow(Pyr_F_Actin_A,2.0)))
   with Kf = 0.0004 s-1.uM-2, Kr = 0 s-1.uM-2
   in A
86. reaction37: PRF_PA_FH1FH2_A + 2 A_Pyr_A <=> F_End_A + 2 Pyr_F_Actin_A
   rate = (((Kf * PRF_PA_FH1FH2_A) * pow(A_Pyr_A,2.0)) - ((Kr * F_End_A) * pow(Pyr_F_Actin_A,2.0)))
   with Kf = 0.0004 s-1.uM-2, Kr = 0 s-1.uM-2
   in A
87. FPA Elong: PA_A + F_End_A <=> FActin_A + FH1FH2_PA_1_A_1_A
   rate = (((Kf * PA_A) * F_End_A) - ((Kr * FActin_A) * FH1FH2_PA_1_A_1_A))
   with Kf = 30 s-1.uM-1, Kr = (300.0 / FActin_A) s-1.uM-1
   in A
88. reaction14: PRF_2_FH1FH2_A + 2 A_A <=> F_End_A + 2 FActin_A
   rate = (((Kf * PRF_2_FH1FH2_A) * pow(A_A,2.0)) - ((Kr * F_End_A) * pow(FActin_A,2.0)))
   with Kf = 0.0004 s-1.uM-2, Kr = 0 s-1.uM-2
   in A
89. reaction61: FH1FH2_A + PA_Pyr_A <=> PA_1_Pyr_1_FH1FH2_A
   rate = (((Kf * FH1FH2_A) * PA_Pyr_A) - (Kr * PA_1_Pyr_1_FH1FH2_A))
   with Kf = 400 s-1.uM-1, Kr = 5500 s-1
   in A
90. reaction10: PRF_A + FH1FH2_A <=> PRF_1_FH1FH2_A
   rate = (((Kf * PRF_A) * FH1FH2_A) - (Kr * PRF_1_FH1FH2_A))
   with Kf = 400 s-1.uM-1, Kr = 5500 s-1
   in A
91. reaction48: A3_Pyr_1_2_A + A_Pyr_A <=> End_A + Pyr_F_Actin_A
   rate = (((Kf * A3_Pyr_1_2_A) * A_Pyr_A) - ((Kr * End_A) * Pyr_F_Actin_A))
   with Kf = 9.6 s-1.uM-1, Kr = 0 s-1.uM-1
   in A
92. reaction13: A_Pyr_A + A_A <=> Pyr_F_Actin_A + FActin_A + A2_Pyr1_A
   rate = (((Kf * A_Pyr_A) * A_A) - (((Kr * Pyr_F_Actin_A) * FActin_A) * A2_Pyr1_A))
   with Kf = 71.4 s-1.uM-1, Kr = (1.63E8 / (Pyr_F_Actin_A * FActin_A)) s-1.uM-2
   in A
93. reaction0: 2 A_A <=> A2_A + 2 FActin_A
   rate = ((Kf * pow(A_A,2.0)) - ((Kr * A2_A) * pow(FActin_A,2.0)))
   with Kf = 35.7 s-1.uM-1, Kr = (1.63E8 / (FActin_A ^ 2.0)) s-1.uM-2
   in A
94. reaction27: PRF_A + A_Pyr_A <=> PA_Pyr_A
   rate = (((Kf * PRF_A) * A_Pyr_A) - (Kr * PA_Pyr_A))
   with Kf = 30 s-1.uM-1, Kr = 900 s-1
   in A
95. reaction94: A_A <=> FActin_A
   modifiers: PRF2_F_End_A, Pyr_F_Actin_A
   rate = ((Kf * A_A) - (Kr * FActin_A))
   with Kf = ((4.64 * PRF2_F_End_A) + (1.3 * PRF2_F_End_A)) s-1, Kr = (((0.56 * PRF2_F_End_A / FActin_A) + (0.8 * PRF2_F_End_A / FActin_A)) * FActin_A / (FActin_A + Pyr_F_Actin_A)) s-1
   in A
96. reaction41: End_Pyr_PRF_A <=> End_A + PRF_A
   modifiers: Pyr_F_Actin_A, FActin_A
   rate = ((Kf * End_Pyr_PRF_A) - ((Kr * End_A) * PRF_A))
   with Kf = 2500 s-1, Kr = (10.0 * Pyr_F_Actin_A / (Pyr_F_Actin_A + FActin_A)) s-1.uM-1
   in A
97. reaction95: A_Pyr_A <=> Pyr_F_Actin_A
   modifiers: PRF_F_End_A, FActin_A
   rate = ((Kf * A_Pyr_A) - (Kr * Pyr_F_Actin_A))
   with Kf = ((4.64 * PRF_F_End_A) + (1.3 * PRF_F_End_A)) s-1, Kr = (((0.56 * PRF_F_End_A / Pyr_F_Actin_A) + (0.8 * PRF_F_End_A / Pyr_F_Actin_A)) * Pyr_F_Actin_A / (FActin_A + Pyr_F_Actin_A)) s-1
   in A
98. reaction96: A_Pyr_A <=> Pyr_F_Actin_A
   modifiers: PRF2_F_End_A, FActin_A
   rate = ((Kf * A_Pyr_A) - (Kr * Pyr_F_Actin_A))
   with Kf = ((4.64 * PRF2_F_End_A) + (1.3 * PRF2_F_End_A)) s-1, Kr = (((0.56 * PRF2_F_End_A / Pyr_F_Actin_A) + (0.8 * PRF2_F_End_A / Pyr_F_Actin_A)) * Pyr_F_Actin_A / (FActin_A + Pyr_F_Actin_A)) s-1
   in A
99. reaction15: PRF_1_FH1FH2_A + PA_A <=> PRF_PA_FH1FH2_A
   rate = (((Kf * PRF_1_FH1FH2_A) * PA_A) - (Kr * PRF_PA_FH1FH2_A))
   with Kf = 200 s-1.uM-1, Kr = 5500 s-1
   in A
100. FPA Elong2: PA_Pyr_A + PRF_F_End_A <=> Pyr_F_Actin_A + PRF_FH1FH2_PA_Pyr_1_A_1_A
   rate = (((Kf * PA_Pyr_A) * PRF_F_End_A) - ((Kr * Pyr_F_Actin_A) * PRF_FH1FH2_PA_Pyr_1_A_1_A))
   with Kf = 4 s-1.uM-1, Kr = (4.0 / Pyr_F_Actin_A) s-1.uM-1
   in A
101. FPA Elong3: PA_Pyr_A + PRF2_F_End_A <=> Pyr_F_Actin_A + PRF2_FH1FH2_PA_Pyr_1_A_1_A
   rate = (((Kf * PA_Pyr_A) * PRF2_F_End_A) - ((Kr * Pyr_F_Actin_A) * PRF2_FH1FH2_PA_Pyr_1_A_1_A))
   with Kf = 4 s-1.uM-1, Kr = (4.0 / Pyr_F_Actin_A) s-1.uM-1
   in A
102. reaction97: PRF_FH1FH2_PA_Pyr_1_A_1_A + PRF_A <=> PRF2_FH1FH2_PA_Pyr_1_A_1_A
   rate = (((Kf * PRF_FH1FH2_PA_Pyr_1_A_1_A) * PRF_A) - (Kr * PRF2_FH1FH2_PA_Pyr_1_A_1_A))
   with Kf = 200 s-1.uM-1, Kr = 5500 s-1
   in A
103. reaction98: PRF_FH1FH2_PA_Pyr_1_A_1_A <=> PRF_A + PRF_F_End_A
   modifiers: Pyr_F_Actin_A, FActin_A
   rate = ((Kf * PRF_FH1FH2_PA_Pyr_1_A_1_A) - ((Kr * PRF_A) * PRF_F_End_A))
   with Kf = 2500 s-1, Kr = (10.0 * Pyr_F_Actin_A / (Pyr_F_Actin_A + FActin_A)) s-1.uM-1
   in A
104. reaction99: PRF2_FH1FH2_PA_Pyr_1_A_1_A <=> PRF_A + PRF2_F_End_A
   modifiers: Pyr_F_Actin_A, FActin_A
   rate = ((Kf * PRF2_FH1FH2_PA_Pyr_1_A_1_A) - ((Kr * PRF_A) * PRF2_F_End_A))
   with Kf = 2500 s-1, Kr = (10.0 * Pyr_F_Actin_A / (Pyr_F_Actin_A + FActin_A)) s-1.uM-1
   in A
105. FPA Elong4: PA_A + PRF_F_End_A <=> FActin_A + PRF_FH1FH2_PA_1_A_A
   rate = (((Kf * PA_A) * PRF_F_End_A) - ((Kr * FActin_A) * PRF_FH1FH2_PA_1_A_A))
   with Kf = 4 s-1.uM-1, Kr = (40.0 / FActin_A) s-1.uM-1
   in A
106. FPA Elong5: PA_A + PRF2_F_End_A <=> FActin_A + PRF2_FH1FH2_PA_A_1_A
   rate = (((Kf * PA_A) * PRF2_F_End_A) - ((Kr * FActin_A) * PRF2_FH1FH2_PA_A_1_A))
   with Kf = 4 s-1.uM-1, Kr = (40.0 / FActin_A) s-1.uM-1
   in A
107. reaction101: PRF_FH1FH2_PA_1_A_A + PRF_A <=> PRF2_FH1FH2_PA_A_1_A
   rate = (((Kf * PRF_FH1FH2_PA_1_A_A) * PRF_A) - (Kr * PRF2_FH1FH2_PA_A_1_A))
   with Kf = 200 s-1.uM-1, Kr = 5500 s-1
   in A
108. reaction100: PRF_FH1FH2_PA_1_A_A <=> PRF_A + PRF_F_End_A
   modifiers: FActin_A, Pyr_F_Actin_A
   rate = ((Kf * PRF_FH1FH2_PA_1_A_A) - ((Kr * PRF_A) * PRF_F_End_A))
   with Kf = 2500 s-1, Kr = (10.0 * FActin_A / (FActin_A + Pyr_F_Actin_A)) s-1.uM-1
   in A
109. reaction102: PRF2_FH1FH2_PA_A_1_A <=> PRF_A + PRF2_F_End_A
   modifiers: FActin_A, Pyr_F_Actin_A
   rate = ((Kf * PRF2_FH1FH2_PA_A_1_A) - ((Kr * PRF_A) * PRF2_F_End_A))
   with Kf = 2500 s-1, Kr = (10.0 * FActin_A / (FActin_A + Pyr_F_Actin_A)) s-1.uM-1
   in A